TIMP1
Type: protein
Organism: Homo sapiens
Identifier: P01033
Protein name: Metalloproteinase inhibitor 1

Targets:
1. TIMP1 down-regulates Angiogenesis (phenotype) (indirect). PMID 17326328
2. TIMP1 down-regulates the activity of MMP9 by binding. PMID 36935521